ADP-L-glycero-beta-D-manno-heptose biosynthesis in Coxiella burnetii (strain RSA 493 / Nine Mile phase I)

Class: Nucleotide-sugar biosynthesis

Sub-pathway: ADP-L-glycero-beta-D-manno-heptose from D-glycero-beta-D-manno-heptose 7-phosphate
Step 1 of 4: Bifunctional protein HldE, gene hldE (CBU_1655), UniProt Q83B60, EC 2.7.1.167, 2.7.7.70
  D-glycero-beta-D-manno-heptose 7-phosphate + ATP = D-glycero-beta-D-manno-heptose 1,7-bisphosphate + ADP + H(+) [RHEA:27473]
  D-glycero-beta-D-manno-heptose 1-phosphate + ATP + H(+) = ADP-D-glycero-beta-D-manno-heptose + diphosphate [RHEA:27465]
  Function: Catalyzes the phosphorylation of D-glycero-D-manno-heptose 7-phosphate at the C-1 position to selectively form D-glycero-beta-D-manno-heptose-1,7-bisphosphate.
  Function: Catalyzes the ADP transfer from ATP to D-glycero-beta-D-manno-heptose 1-phosphate, yielding ADP-D-glycero-beta-D-manno-heptose.
  Evidence for the pathway: by sequence model
Step 3 of 4: Bifunctional protein HldE, gene hldE (CBU_1655), UniProt Q83B60, EC 2.7.1.167, 2.7.7.70
  D-glycero-beta-D-manno-heptose 7-phosphate + ATP = D-glycero-beta-D-manno-heptose 1,7-bisphosphate + ADP + H(+) [RHEA:27473]
  D-glycero-beta-D-manno-heptose 1-phosphate + ATP + H(+) = ADP-D-glycero-beta-D-manno-heptose + diphosphate [RHEA:27465]
  Function: Catalyzes the phosphorylation of D-glycero-D-manno-heptose 7-phosphate at the C-1 position to selectively form D-glycero-beta-D-manno-heptose-1,7-bisphosphate.
  Function: Catalyzes the ADP transfer from ATP to D-glycero-beta-D-manno-heptose 1-phosphate, yielding ADP-D-glycero-beta-D-manno-heptose.
  Evidence for the pathway: by sequence model
